Target: IL-6

Ligands:
1. Approved drug: siltuximab (antibody, binding; pKd 10.2; human)
2. clazakizumab (antibody, binding, selective; pKd 10.3; human)
3. olokizumab (antibody, binding; pKd 11.0; human; PMID 24670876)
4. pacibekitug (antibody, binding; pKd 9.9; human)
5. sirukumab (antibody, binding; pKd 13.4; human)
6. ziltivekimab (antibody, binding; pKd 11.0; human; PMID 21723291)
7. olamkicept (binding, selective; pKd 8.4; human)